Increase, Cell death leads to Increased, pulmonary edema
Key event relationship 3507, AOP-Wiki
Upstream event: Increase, Cell death
Downstream event: Increased, pulmonary edema

Taxa (evidence): rodents (high), humans (high)
Life stages: All life stages (high)
Sex: Unspecific (high)

Part of:
- Inhibition, cytochrome oxidase leads to Increased, pulmonary edema (AOP 573)

Description:
In the lungs, increases in cell death lead to increased pulmonary edema, or buildup of fluid in lungs. Damage to the alveolar epithelium layer leads to fluid leakage resulting in fluid buildup in lungs (Herrero et al. 2018).

Evidence collection:
This Key Event Relationship was developed as part of an Environmental Protection Agency effort to represent putative AOPs from peer-reviewed literature which were heretofore unrepresented in the AOP-Wiki. Goyak and Lewis (2021) focused on identifying Adverse Outcome Pathways that linked hydrogen sulfide exposure to adverse outcomes by using a comparative weight of evidence assessment from selected advisory agency reviews, and provided initial network analysis.
Cited empirical studies are focused on increased cell death and resulting increased pulmonary edema in mammals, in support of development of AOP 573 for Goyak and Lewis (2021) content.
Authors of KER 3507 did a further evaluation of published peer-reviewed literature to provide additional evidence in support of the key event relationship.

Biological plausibility:
Increased cell death and resulting increased pulmonary edema have been investigated by addition of toxicants to induce trauma in laboratory mammals. Evidence from histological studies show a consistent response in increased cell death leading to increased pulmonary edema. In human subjects, pulmonary edema has been studied clinically in patients that have suffered traumatic injury from a variety of events, leading to cell death.

Empirical evidence:
Species | Duration | Dose | Increase cell death? | Increase pulmonary edema? | Summary | Citation
Laboratory rats (Rattus norvegicus) | 14 day | 148 umol/L 3-methylfuran for 1 hour. | yes | yes | CD/CR rats exposed to 3-methylfuran had increased lung cell death starting at day 1, leading to pulmonary edema starting at day 3. | Haschek et al. (1983)
Laboratory mice (Mus musculus) | 360 hours | 0.5 g/kg body weight 3-methylindole via intraperitoneal injection. | yes | yes | Male CD-1 mice exposed to 3-methylindole had damage beginning at hour 2, with increased lung cell death, leading to pulmonary edema most severe at 24-48 hours. | Durham and Castleman (1985)
Laboratory rats (Rattus norvegicus) | 4 hours | 525-559 mg/m3 hydrogen sulfide for 4 hours, 14 days after half rats subcutaneously injected with 150 mg/kg body weight capsaicin. | yes | yes | Male Fisher 344 rats exposed to hydrogen sulfide and capsaicin had statistically significant lung cell death after 4 hours, leading to all rats exposed to hydrogen sulfide exhibiting pulmonary edema. | Prior et al. (1990)

Taxonomic applicability:
Life Stage: Applies to all life stages after development of the lungs.
Sex: Applies to both males and females.
Taxonomic: Primarily studied in humans and laboratory rodents. Plausible for most mammals due to similar lung architecture.

References:
Durham, S.K. and Castleman W.L. 1985. Pulmonary lesions induced by 3-methylindole in mice. American Journal of Pathology 121(1): 128–137.
Goyak, K.O. and Lewis, R.J. 2021. Application of adverse outcome pathway networks to integrate mechanistic data informing the choice of a point of departure for hydrogen sulfide exposure limits. Critical Reviews in Toxicology 51(3): 193-208.
Haschek, W.M., Morse, C.C., Boyd, M.R., Hakkinen, P.J., and Witschi, H.P. 1983. Pathology of acute inhalation exposure to 3-methylfuran in the rat and hamster. Experimental and Molecular Pathology 39: 342-354.
Herrero, R., Sanchez, G., and Lorente, J.A. 2018. New insights into the mechanisms of pulmonary edema in acute lung injury. Annals of Translational Medicine 6(2):32.
Prior, M., Green, F., Lopez, A., Balu, A., De Sanctis, G.T., and Fick, G. 1990. Capsaicin pretreatment modifies hydrogen sulphide-induced pulmonary injury in rats. Toxicologic Pathology 18(2): 279– 288.